MNXR118970: reaction in the MetaNetX namespace

Reaction: a reduced two electron carrier (MNXM36) + procyanidin B3 (MNXM78113) = 2 (2R,3S)-catechin (MNXM734430) + Acceptor (MNXM8975)
Not balanced or not checked.

The same reaction in each source database:
- MetaCyc RXN-1485: 2 (+)-catechin + an oxidized electron carrier => procyanidin B3 + a reduced two electron carrier
- ModelSEED rxn43901: 2 Cianidanol + Acceptor = 2,3-trans-proanthocyanidin + Donor-H2
